# References for The Proline/Amino Acid Permease (PAAP) Family (TC 2.A.120)

PP of Staphylococcus epidermidis
Putative amino acid transporter, YkvI
Putative amino acid uptake porter of 700 aas, BrkK, with a C-terminal Lactamase B domain.
Putative alanine:sodium symporter
Putative transporter of Mogibacterium sp.
UP of Caldivirga maquilingensis
Proline transporter, ProT, of 355 aas and 10 TMSs in a 2 + 3 + 2 + 3 TMS arrangement. It is a major proline uptake transporter in S. aureus and is required for infection in skin and soft tissues. In minimal medium it is the major proline uptake porter (Lehman et al. 2023). Its ortholog in S. carnosis (TC# 2.A.120.1.8) is 71% identical to this protein.
PP of Caldicellulosiruptor kristjanssonii
PP of Desulfotomaculum acetoxidans
Putative permease of 355 aas, ProT. It is 71% identical to the S. aureus ortholog, ProT (TC# 2.A.120.1.14), which has been shown to be the major proliine uptake transporter in S. aureus and is essential for infections in skin and soft tissues when external proline is provided as a source of this amino acid in minimal growth media (Lehman et al. 2023).
ProT of Staphylococcus carnosus
Putative amino acid transporter, YyaD, which possibly plays a role in sporulation.